Target: C8orf76
Organism: Homo sapiens
Identifier: Q96K31
Protein name: Uncharacterized protein C8orf76

Regulation collected from pathway and interaction resources:
Transcription factors without a cited paper, each regulates transcription of C8orf76: CEBPA [PAZAR, RegNetwork, TRED, DoRothEA confidence A]

Intercellular roles and location: intracellular